Oxidative Phosphorylation in an organism that the file does not name
Subsystem of Published model iCR744, a genome-scale metabolic model of an organism that the file does not name. It holds 10 reactions and 36 genes.
The model file names no subsystems; reactions are grouped by the subsystem or pathway that their identifiers have in BiGG, VMH, KEGG or MetaCyc, so a group may be only a fragment of its pathway.

1. ATP synthase (four protons for one ATP), EC 3.6.3.14
   adp [cytoplasm] + 4 h [extracellular] + pi [cytoplasm] <-> atp [cytoplasm] + h2o [cytoplasm] + 3 h [cytoplasm]
   Genes: (Rfer_0112 and Rfer_0110 and Rfer_0111) or (Rfer_0108 and Rfer_0106 and Rfer_0105 and Rfer_0107 and Rfer_0109)

2. NADH dehydrogenase (demethylmenaquinone-8 & 2.8 protons), EC 1.6.5.3
   2dmmq8 [cytoplasm] + 3.8 h [cytoplasm] + nadh [cytoplasm] -> 2dmmql8 [cytoplasm] + 2.8 h [extracellular] + nad [cytoplasm]
   Genes: Rfer_1500 and Rfer_1505 and Rfer_1504 and Rfer_1506 and Rfer_1493 and Rfer_1503 and Rfer_1495 and Rfer_1496 and Rfer_1498 and Rfer_1494 and Rfer_1502 and Rfer_1499 and Rfer_1497 and Rfer_1501

3. NAD(P) transhydrogenase, EC 1.6.1.1
   2 h [extracellular] + nadh [cytoplasm] + nadp [cytoplasm] -> 2 h [cytoplasm] + nad [cytoplasm] + nadph [cytoplasm]
   Genes: Rfer_3753 and Rfer_3754

4. thioredoxin reductase (NADPH), EC 1.6.4.5, 1.8.1.9
   h + nadph + trdox -> nadp + trdrd  (cytoplasm)
   Genes: Rfer_3179

5. cytochrome oxidase bd (ubiquinol-8: 2 protons)
   2 h [cytoplasm] + 0.5 o2 [cytoplasm] + ubq8h2 [cytoplasm] -> h2o [cytoplasm] + 2 h [extracellular] + ubq8 [cytoplasm]
   Genes: Rfer_2362 and Rfer_2363

6. glycerol-3-phosphate dehydrogenase (ubiquinone-8)
   glyc3p + ubq8 -> dhap + ubq8h2  (cytoplasm)
   Genes: Rfer_2333

7. Nitrate reductase (Ubiquinol-8)
   2 h [cytoplasm] + no3 [cytoplasm] + ubq8h2 [cytoplasm] -> h2o [cytoplasm] + 2 h [extracellular] + no2 [cytoplasm] + ubq8 [cytoplasm]
   Genes: Rfer_2792 and Rfer_2793 and Rfer_2795 and Rfer_2794

8. succinate dehyrdogenase
   fadh2 + ubq8 <-> fad + ubq8h2  (cytoplasm)
   Genes: Rfer_1799 and Rfer_1801 and Rfer_1798 and Rfer_1800

9. NADH dehydrogenase (menaquinone-8 & 2 protons), EC 1.6.5.3
   3 h [cytoplasm] + mqn8 [cytoplasm] + nadh [cytoplasm] -> 2 h [extracellular] + mql8 [cytoplasm] + nad [cytoplasm]
   Genes: Rfer_1500 and Rfer_1505 and Rfer_1504 and Rfer_1506 and Rfer_1493 and Rfer_1503 and Rfer_1495 and Rfer_1496 and Rfer_1498 and Rfer_1494 and Rfer_1502 and Rfer_1499 and Rfer_1497 and Rfer_1501

10. Nitrate reductase (Menaquinol-8)
   2 h [cytoplasm] + mql8 [cytoplasm] + no3 [cytoplasm] -> h2o [cytoplasm] + 2 h [extracellular] + mqn8 [cytoplasm] + no2 [cytoplasm]
   Genes: Rfer_2792 and Rfer_2793 and Rfer_2795 and Rfer_2794

Genes: Rfer_0112, Rfer_0110, Rfer_0111, Rfer_0108, Rfer_0106, Rfer_0105, Rfer_0107, Rfer_0109, Rfer_2362, Rfer_2363, Rfer_2333, Rfer_1500, Rfer_1505, Rfer_1504, Rfer_1506, Rfer_1493, Rfer_1503, Rfer_1495, Rfer_1496, Rfer_1498, Rfer_1494, Rfer_1502, Rfer_1499, Rfer_1497, Rfer_1501, Rfer_2792, Rfer_2793, Rfer_2795, Rfer_2794, Rfer_1799, Rfer_1801, Rfer_1798, Rfer_1800, Rfer_3753, Rfer_3754, Rfer_3179